Pathway figure: Endocrine system development and function genes increase in the spleen of CVB3 infected males at 12 h pi
Paper: The innate immune response to coxsackievirus B3 predicts progression to cardiovascular disease and heart failure in male mice. Jennifer A Onyimba, et al. Biol Sex Differ. 2011;2:2-2. PMC3049118, Figure 3
Automatic matches of the figure's words to Homo sapiens gene names (unchecked): DNAJB4, DNAJA4, WNT2, SPARCL1, KLF12, STK11, BIRC5, SEC14L2, HTRA2, CHEK1, AR, FKBP4, XRCC6, PLS3, TCF7L2, MSR1

Caption: Endocrine system development and function genes increase in the spleen of CVB3 infected males at 12 h pi. Male and female BALB/c mice were inoculated intraperitoneally with 103 plaque forming units of coxsackievirus B3 (CVB3) or phosphate buffered saline on day 0 and microarray was conducted on individual spleens at 12 h post infection (pi) (five/group). Ingenuity Pathway Analysis of microarray data that had not been corrected for multiple comparisons revealed that the top gene network in males involved endocrine system development and function (Network 1). Red and green represents genes significantly up- or down-regulated in CVB3 infected males compared to infected females, respectively.
